# hsa-miR-140-3p

Organism: Homo sapiens
Source: miRTarBase
Content: experimentally tested microRNA to target interactions; genes are those of the organism named

Repressed targets with strong evidence (24):
- ATP6AP2 (ATPase H+ transporting accessory protein 2): Luciferase reporter assay, Western blot (site CUGUGGU, #NAME?); PMID 26722475
- ATP8A1 (ATPase phospholipid transporting 8A1): Immunohistochemistry, Luciferase reporter assay, Northern blot, qRT-PCR, Western blot; PMID 26415732
- BCL2 (BCL2 apoptosis regulator): Immunofluorescence, Luciferase reporter assay, Western blotting (site GUUCAAUGUUUAAUGCUGUGUGGUU); Immunofluorescence, Luciferase reporter assay, Western blotting (site GTTGGCTCTGGTG); PMID 33953572, 33838016
- BCL9 (BCL9 transcription coactivator): Immunofluorescence, Luciferase reporter assay, qRT-PCR, Western blotting (site GTTGGCTCTGGTG); PMID 33838016
- CD226 (CD226 molecule): Immunofluorescence, Immunoprecipitaion (IP), In situ hybridization, Luciferase reporter assay, Western blotting; PMID 33859759
- CD38 (CD38 molecule): Luciferase reporter assay, qRT-PCR (site AGATCTGAGCCAGTCGCTGTGGTTGTTTTAGCTCCTTGACTCCTTGTGGTTTATGT); Luciferase reporter assay, qRT-PCR, westernblotting; PMID 22773691, 33121100
- COL4A1 (collagen type IV alpha 1 chain): Luciferase reporter assay, Microarray, Next Generation Sequencing (NGS), Western blot; PMID 27502506
- CXCR4 (C-X-C motif chemokine receptor 4): Luciferase reporter assay, Western blotting, qRT-PCR; PMID 32101839
- FN1 (fibronectin 1): Luciferase reporter assay; PMID 27996039
- GPC1 (glypican 1): qRT-PCR, Western blot, MTT; PMID 28233416
- ITGA6 (integrin subunit alpha 6): Luciferase reporter assay, Microarray, Next Generation Sequencing (NGS), Western blot; PMID 27502506
- MARCKSL1 (MARCKS like 1): Luciferase reporter assay, Microarray, Next Generation Sequencing (NGS), Western blot; PMID 27502506
- MCF2L (MCF.2 cell line derived transforming sequence like): Luciferase reporter assay, Western blotting, qRT-PCR; PMID 31732956
- MMP9 (matrix metallopeptidase 9): Luciferase reporter assay, Western blotting, qRT-PCR; PMID 32194906
- NRIP1 (nuclear receptor interacting protein 1): Luciferase reporter assay, Western blot (site AUUCUCACCAUUCCUGUGGUA, UUCUGGACAUGACGUCUGUGGUU); PMID 21798241
- NTRK2 (neurotrophic receptor tyrosine kinase 2): Luciferase reporter assay, Western blotting, Immunoprecipitaion (IP), qRT-PCR, Flow cytometry; PMID 32653032
- PAK2 (p21 (RAC1) activated kinase 2): Luciferase reporter assay, Western blotting, qRT-PCR, Immunoprecipitaion (IP), Immunohistochemistry (IHC) (site GUUAAGGGAGCUACGCUGUGGUU); PMID 36740679
- PTEN (phosphatase and tensin homolog): Luciferase reporter assay, Western blotting, qRT-PCR; Luciferase reporter assay, Western blotting, qRT-PCR (site GAAAUUGUUCACUAGCUGUGGUC); PMID 32253621, 35083214
- RAB25 (RAB25, member RAS oncogene family): Luciferase reporter assay, Western blotting, qRT-PCR (site GCCACCGGCTCTCTGGT); PMID 32114898
- SNHG12 (small nucleolar RNA host gene 12): Luciferase reporter assay, Western blotting (site UUCCGCAUAGCUGCUGUGGUC); PMID 37346408
- STAT3 (signal transducer and activator of transcription 3): Luciferase reporter assay, Western blotting (site CUCGGGUAGCUGACACAACGGUACC); PMID 33456538
- TRAF2 (TNF receptor associated factor 2): Luciferase reporter assay, Western blotting (site UCUUAGCCAAGGGCUGUGGUG); PMID 37346408
- TRAF6 (TNF receptor associated factor 6): Luciferase reporter assay, Western blotting, qRT-PCR, ELISA; PMID 31882548
- USP35 (ubiquitin specific peptidase 35): Luciferase reporter assay, Immunoprecipitaion (IP), Immunohistochemistry (IHC), Immunofluorescence, qRT-PCR; PMID 34131114

Weak evidence from CLASH, PMID 23622248 (5):
EPRS1, FAU, USP46, AIFM2, TUBA1B

Weak evidence from HITS-CLIP, PMID 19536157 (19):
- CASP10 (caspase 10)
- DRAXIN (dorsal inhibitory axon guidance protein)
- EBPL (EBP like)
- FAM3D (FAM3 metabolism regulating signaling molecule D)
- FPGS (folylpolyglutamate synthase)
- FSTL3 (follistatin like 3)
- IBTK (inhibitor of Bruton tyrosine kinase)
- IPPK (inositol-pentakisphosphate 2-kinase)
- LINC02693 (long independently transcribed non-coding RNA 2693)
- MYO6 (myosin VI)
- NCKAP1L (NCK associated protein 1 like)
- NEBL (nebulette)
- NFASC (neurofascin)
- NRF1 (nuclear respiratory factor 1)
- NUP50 (nucleoporin 50)
- SLC7A5 (solute carrier family 7 member 5)
- STUM (stum, mechanosensory transduction mediator homolog)
- TADA3 (transcriptional adaptor 3)
- XPOT (exportin for tRNA)

Weak evidence from HITS-CLIP, PMID 21572407 (1):
MTRNR2L5

Weak evidence from HITS-CLIP, PMID 23313552 (14):
- RPS24 (ribosomal protein S24)
- TNPO1 (transportin 1)
- PDS5A (PDS5 cohesin associated factor A)
- KIAA0040 (KIAA0040)
- VKORC1L1 (vitamin K epoxide reductase complex subunit 1L1)
- MICB (MHC class I polypeptide-related sequence B)
- AMFR (autocrine motility factor receptor)
- GFPT1 (glutamine--fructose-6-phosphate transaminase 1)
- KHDC4 (KH domain containing 4, pre-mRNA splicing factor)
- MTDH (metadherin)
- IER3IP1 (immediate early response 3 interacting protein 1)
- HMGN1 (high mobility group nucleosome binding domain 1)
- SERINC3 (serine incorporator 3)
- EMC8 (ER membrane protein complex subunit 8)

Weak evidence from HITS-CLIP, PMID 23824327 (32):
AHCY, ATXN1, BRMS1L, CBX8, CDK6, CRY2, CTDSPL2, CXCL6, DDA1, EPB41, GAPVD1, GGT7, IL17REL, KCNMB1, LYRM2, MKKS, MOBP, NANOS1, NUDT21, PLCL1, POLR1G, PPP1R15A, PSMG1, SLC16A10, SLC30A3,
SPATA13, TENT5B, TMEM109, TMEM78, UBTF, ZNF460, ZNF518B

Weak evidence from HITS-CLIP, PMID 24906430 (1):
CHRDL1

Weak evidence from HITS-CLIP, PMID 27418678 (2):
- BOD1 (biorientation of chromosomes in cell division 1)
- IFTAP (intraflagellar transport associated protein)

Weak evidence from PAR-CLIP, HITS-CLIP, PMID 21572407 (1):
ARID5B

Weak evidence from PAR-CLIP, PMID 20371350 (8):
CADM1 PEDS1 PEDS1-UBE2V1 SNTB2 THRA TMEM236 UBE2V1 ZNF207

Weak evidence from PAR-CLIP, PMID 21572407 (7):
- MAP3K3 (mitogen-activated protein kinase kinase kinase 3)
- ESF1 (ESF1 nucleolar pre-rRNA processing protein)
- WEE1 (WEE1 G2 checkpoint kinase)
- NWD1 (NACHT and WD repeat domain containing 1)
- ERRFI1 (ERBB receptor feedback inhibitor 1)
- PITPNC1 (phosphatidylinositol transfer protein cytoplasmic 1)
- CLIP1 (CAP-Gly domain containing linker protein 1)

Weak evidence from PAR-CLIP, PMID 22012620 (18):
ADARB1, AP5Z1, ARHGAP42, ATP8B1, DDAH1, FANCA, GDNF, GJB7, GRAMD4, HNRNPA2B1, LRPAP1, MAP10, MTARC1, ORMDL3, SENP3, SLC1A4, TBC1D15, TRPC4

Weak evidence from PAR-CLIP, PMID 22100165 (3):
KSR1, EVX2, ANKRD12

Weak evidence from PAR-CLIP, PMID 22291592 (3):
- ERAP2 (endoplasmic reticulum aminopeptidase 2)
- GPR180 (G protein-coupled receptor 180)
- TRIM31 (tripartite motif containing 31)

Weak evidence from PAR-CLIP, PMID 23446348 (3):
- METRNL (meteorin like, glial cell differentiation regulator)
- PSAT1 (phosphoserine aminotransferase 1)
- SETD5 (SET domain containing 5)

Weak evidence from PAR-CLIP, PMID 23592263 (35):
- AP2M1 (adaptor related protein complex 2 subunit mu 1)
- BCAT1 (branched chain amino acid transaminase 1)
- BCL2L2-PABPN1 (BCL2L2-PABPN1 readthrough)
- BTG2 (BTG anti-proliferation factor 2)
- CABLES1 (Cdk5 and Abl enzyme substrate 1)
- CAPN15 (calpain 15)
- CDC25A (cell division cycle 25A)
- CDCA4 (cell division cycle associated 4)
- CDCA8 (cell division cycle associated 8)
- CNN2 (calponin 2)
- COMMD2 (COMM domain containing 2)
- CORO7 (coronin 7)
- DAZAP2 (DAZ associated protein 2)
- DDI2 (DDI proteasomal shuttling factor 2)
- ERCC1 (ERCC excision repair 1, endonuclease non-catalytic subunit)
- FURIN (furin, paired basic amino acid cleaving enzyme)
- FYRD1 (FYRN and FYRC domains INO80 complex interactor 1)
- LRRC20 (leucine rich repeat containing 20)
- MAX (MYC associated transcriptional regulator X)
- MKNK2 (MAPK interacting serine/threonine kinase 2)
- MYL12A (myosin light chain 12A)
- PABPN1 (poly(A) binding protein nuclear 1)
- RACGAP1 (Rac GTPase activating protein 1)
- RPL22 (ribosomal protein L22)
- SKI (SKI proto-oncogene)
- SLC23A1 (solute carrier family 23 member 1)
- STC2 (stanniocalcin 2)
- SUZ12 (SUZ12 polycomb repressive complex 2 subunit)
- TMED10 (transmembrane p24 trafficking protein 10)
- TNPO2 (transportin 2)
- TTC39C (tetratricopeptide repeat domain 39C)
- TTLL12 (tubulin tyrosine ligase like 12)
- UCK2 (uridine-cytidine kinase 2)
- ZBTB40 (zinc finger and BTB domain containing 40)
- ZER1 (zyg-11 related cell cycle regulator)

Weak evidence from PAR-CLIP, PMID 24398324 (3):
ACER2, USP14, ZBTB22

Weak evidence from PAR-CLIP, PMID 26701625 (19):
ADGRL1, TMED7-TICAM2, PALD1, FDFT1, KLF9, CLDN7, GUK1, FOXK1, AP3S2, PXDC1, SHANK3, TPI1, VASH1, GDF15, CBX6, POM121, CAPN1, ARPIN-AP3S2, CLDND1

Weak evidence from PAR-CLIP, PMID 27292025 (21):
C3orf52, CCDC198, ESR2, GCNT3, GLMP, GPRIN2, HMGN2, ITGA10, KIF5A, LAMP2, MAMLD1, MLXIP, PCYOX1, PRXL2B, RPRD1A, SLC24A4, SLC2A5, TMBIM6, ZDHHC23, ZNF423, ZNF431

Weak evidence from Sequencing, PAR-CLIP, PMID 20371350 (2):
KIF21A, ACVR2B

Weak evidence from Sequencing, PMID 20371350 (18):
- MAPK8 (mitogen-activated protein kinase 8)
- RAB31 (RAB31, member RAS oncogene family)
- UBE2C (ubiquitin conjugating enzyme E2 C)
- NFYA (nuclear transcription factor Y subunit alpha)
- DNAJC9 (DnaJ heat shock protein family (Hsp40) member C9)
- HEATR5B (HEAT repeat containing 5B)
- SCD5 (stearoyl-CoA desaturase 5)
- SLC39A10 (solute carrier family 39 member 10)
- ZBTB21 (zinc finger and BTB domain containing 21)
- CAPZA1 (capping actin protein of muscle Z-line subunit alpha 1)
- ABL2 (ABL proto-oncogene 2, non-receptor tyrosine kinase)
- SERTAD4 (SERTA domain containing 4)
- PITPNB (phosphatidylinositol transfer protein beta)
- WDR26 (WD repeat domain 26)
- INTS14 (integrator complex subunit 14)
- ZNF490 (zinc finger protein 490)
- NUFIP2 (nuclear FMR1 interacting protein 2)
- SS18 (SS18 subunit of BAF chromatin remodeling complex)
